Relations between molecules in a Homo sapiens pathway from INOH.
The pairs below are inferred automatically from reactions and complexes. Any citations are for those, not for the pair itself. Where INOH names a whole class, such as kinases, every member is listed, tested or not.

- Each of coenzyme A, acetyl-CoA, 2-amino-3-oxobutanoic acid is consumed under control of GCAT.
- glycine is consumed under control of GCAT [PMID 2263504, 10712613].
- Each of coenzyme A, 2-amino-3-oxobutanoic acid is used to produce acetyl-CoA, glycine.
- Each of acetyl-CoA, glycine is used to produce 2-amino-3-oxobutanoic acid, coenzyme A.
- GCAT controls production of 2-amino-3-oxobutanoic acid, acetyl-CoA, coenzyme A; glycine [PMID 10712613].
- coenzyme A reacts with 2-amino-3-oxobutanoic acid.
- acetyl-CoA reacts with glycine.

Genes (1): GCAT
Small molecules (4): 2-amino-3-oxobutanoic acid; acetyl-CoA; coenzyme A; glycine

Pathway: Acetyl-CoA + Glycine = CoA + L-2-Amino-3-oxo-butanoic acid ( Glycine and Serine metabolism )